Set (MGI:MGI:1860267)
GO-CAM causal activity model. Organism: Mus musculus.

Annotated activities:
- Set acts causally upstream of or within negative regulation of neuron apoptotic process [GO_REF:0000008]
Other statements:
- Set (located in nucleus) [PMID 10716735]